Possible Homo sapiens genes, matched automatically to the figure's text: CARD14, TRAF2, TRAF3, TNIP1, IL22, CCL20, TNF, IL36RN

Caption: Proposed Model of Psoriasis Pathogenesis in the Presence of Psoriasis-Specific CARD14 AlterationsAfter an inflammatory trigger, alterations in CARD14 induce activation of NF-kB. This leads to the transcription of many genes, including key chemokines such as CCL20, IL8, and IL36G, implicated in psoriasis. The proteins encoded by these transcripts can recruit immune cells involved in disease pathogenesis. Those cells, in turn, produce cytokines and chemokines that cause inflammation and lead to further keratinocyte activation and epidermal hyperplasia (see ). Other proteins in the NF-kB pathway have been previously implicated in psoriasis and might be important in CARD14 signaling to NF-kB. These proteins include A20, TNIP1, and Act1, and these, in turn, implicate TRAF2, TRAF3, and TRAF6. IL36RN, recently found to be mutated in pustular psoriasis, might also play a role in this pathway by inhibiting IL36γ-induced immune cell activation. All of these events contribute to this vicious cycle of inflammation and acanthosis seen in psoriasis.
Paper: PSORS2 Is Due to Mutations in CARD14. Catherine T. Jordan, et al. Am J Hum Genet. 2012 May 4;90(5):784-795. PMC3376640, F6
Pathway figure: Proposed Model of Psoriasis Pathogenesis in the Presence of Psoriasis-Specific CARD14 AlterationsAfter an inflammatory trigger, alterations in CARD14 induce activation of NF-kB
